# N1a-N1b:*-N1y:C5a-C5a
KEGG reaction class RC01794 (atom-type changes at the reaction centre, the different atoms and the matched atoms)

Substrate-product pairs
- L-Glutamine / Linatine

Reactions
- D-Proline + L-Glutamine <=> Linatine (R02895)
